BioModels BIOMD0000000505: vanEunen2013 - Network dynamics of fatty acid β-oxidation (steady-state model) (part 3 of 3)

Organism: Rattus
Publication: PMID 23966849
Annotated as: GO:0019395, GO:0005739

vanEunen2013 - Network dynamics of fatty acid β-oxidation (steady-state model)
Lipid metabolism plays an important role in the development of metabolic syndrome, a major risk factor for cardiovascular disease and diabetes. This model gives insights into the response of lipid oxidation to dietart and medical interventions. The model predicts the rate of lipid oxidation and the time course of most acyl carnitines. There are two models described in the paper, (i) steady-state model [ BIOMD0000000505 ], (ii) time-course model [ BIOMD0000000506 ]. This model corresponds to the steady-state model.
This model is described in the article:
Biochemical competition makes fatty-acid β-oxidation vulnerable to substrate overload.
van Eunen K, Simons SM, Gerding A, Bleeker A, den Besten G, Touw CM, Houten SM, Groen BK, Krab K, Reijngoud DJ, Bakker BM.
PLoS Comput Biol. 2013;9(8):e1003186.
Abstract:
Fatty-acid metabolism plays a key role in acquired and inborn metabolic diseases. To obtain insight into the network dynamics of fatty-acid β-oxidation, we constructed a detailed computational model of the pathway and subjected it to a fat overload condition. The model contains reversible and saturable enzyme-kinetic equations and experimentally determined parameters for rat-liver enzymes. It was validated by adding palmitoyl CoA or palmitoyl carnitine to isolated rat-liver mitochondria: without refitting of measured parameters, the model correctly predicted the β-oxidation flux as well as the time profiles of most acyl-carnitine concentrations. Subsequently, we simulated the condition of obesity by increasing the palmitoyl-CoA concentration. At a high concentration of palmitoyl CoA the β-oxidation became overloaded: the flux dropped and metabolites accumulated. This behavior originated from the competition between acyl CoAs of different chain lengths for a set of acyl-CoA dehydrogenases with overlapping substrate specificity. This effectively induced competitive feedforward inhibition and thereby led to accumulation of CoA-ester intermediates and depletion of free CoA (CoASH). The mitochondrial [NAD⁺]/[NADH] ratio modulated the sensitivity to substrate overload, revealing a tight interplay between regulation of β-oxidation and mitochondrial respiration.

47. vmckatC12: C12KetoacylCoAMAT [VMAT] <=> C10AcylCoAMAT [VMAT] + AcetylCoAMAT [VMAT]
   modifiers: C16KetoacylCoAMAT [VMAT] (lowers the rate), C14KetoacylCoAMAT [VMAT] (lowers the rate), C10KetoacylCoAMAT [VMAT] (lowers the rate), C8KetoacylCoAMAT [VMAT] (lowers the rate), C6KetoacylCoAMAT [VMAT] (lowers the rate), C4AcetoacylCoAMAT [VMAT] (lowers the rate), CoAMAT [VMAT] (raises the rate), C16AcylCoAMAT [VMAT] (lowers the rate), C14AcylCoAMAT [VMAT] (lowers the rate), C12AcylCoAMAT [VMAT] (lowers the rate), C8AcylCoAMAT [VMAT] (lowers the rate), C6AcylCoAMAT [VMAT] (lowers the rate), C4AcylCoAMAT [VMAT] (lowers the rate), C12KetoacylCoAMAT [VMAT], C10AcylCoAMAT [VMAT], AcetylCoAMAT [VMAT]
   rate = MCKATA(sfmckatC12, Vmckat, KmmckatC12KetoacylCoAMAT, KmmckatC16KetoacylCoAMAT, KmmckatC14KetoacylCoAMAT, KmmckatC10KetoacylCoAMAT, KmmckatC8KetoacylCoAMAT, KmmckatC6KetoacylCoAMAT, KmmckatC4AcetoacylCoAMAT, KmmckatCoAMAT, KmmckatC10AcylCoAMAT, KmmckatC16AcylCoAMAT, KmmckatC14AcylCoAMAT, KmmckatC12AcylCoAMAT, KmmckatC8AcylCoAMAT, KmmckatC6AcylCoAMAT, KmmckatC4AcylCoAMAT, KmmckatAcetylCoAMAT, Keqmckat, C12KetoacylCoAMAT, C16KetoacylCoAMAT, C14KetoacylCoAMAT, C10KetoacylCoAMAT, C8KetoacylCoAMAT, C6KetoacylCoAMAT, C4AcetoacylCoAMAT, CoAMAT, C10AcylCoAMAT, C16AcylCoAMAT, C14AcylCoAMAT, C12AcylCoAMAT, C8AcylCoAMAT, C6AcylCoAMAT, C4AcylCoAMAT, AcetylCoAMAT)
   with sfmckatC12 = 0.38
48. vmckatC10: C10KetoacylCoAMAT [VMAT] <=> C8AcylCoAMAT [VMAT] + AcetylCoAMAT [VMAT]
   modifiers: C16KetoacylCoAMAT [VMAT] (lowers the rate), C14KetoacylCoAMAT [VMAT] (lowers the rate), C12KetoacylCoAMAT [VMAT] (lowers the rate), C8KetoacylCoAMAT [VMAT] (lowers the rate), C6KetoacylCoAMAT [VMAT] (lowers the rate), C4AcetoacylCoAMAT [VMAT] (lowers the rate), CoAMAT [VMAT] (raises the rate), C16AcylCoAMAT [VMAT] (lowers the rate), C14AcylCoAMAT [VMAT] (lowers the rate), C12AcylCoAMAT [VMAT] (lowers the rate), C10AcylCoAMAT [VMAT] (lowers the rate), C6AcylCoAMAT [VMAT] (lowers the rate), C4AcylCoAMAT [VMAT] (lowers the rate), C10KetoacylCoAMAT [VMAT], C8AcylCoAMAT [VMAT], AcetylCoAMAT [VMAT]
   rate = MCKATA(sfmckatC10, Vmckat, KmmckatC10KetoacylCoAMAT, KmmckatC16KetoacylCoAMAT, KmmckatC14KetoacylCoAMAT, KmmckatC12KetoacylCoAMAT, KmmckatC8KetoacylCoAMAT, KmmckatC6KetoacylCoAMAT, KmmckatC4AcetoacylCoAMAT, KmmckatCoAMAT, KmmckatC8AcylCoAMAT, KmmckatC16AcylCoAMAT, KmmckatC14AcylCoAMAT, KmmckatC12AcylCoAMAT, KmmckatC10AcylCoAMAT, KmmckatC6AcylCoAMAT, KmmckatC4AcylCoAMAT, KmmckatAcetylCoAMAT, Keqmckat, C10KetoacylCoAMAT, C16KetoacylCoAMAT, C14KetoacylCoAMAT, C12KetoacylCoAMAT, C8KetoacylCoAMAT, C6KetoacylCoAMAT, C4AcetoacylCoAMAT, CoAMAT, C8AcylCoAMAT, C16AcylCoAMAT, C14AcylCoAMAT, C12AcylCoAMAT, C10AcylCoAMAT, C6AcylCoAMAT, C4AcylCoAMAT, AcetylCoAMAT)
   with sfmckatC10 = 0.65
49. vmckatC8: C8KetoacylCoAMAT [VMAT] <=> C6AcylCoAMAT [VMAT] + AcetylCoAMAT [VMAT]
   modifiers: C16KetoacylCoAMAT [VMAT] (lowers the rate), C14KetoacylCoAMAT [VMAT] (lowers the rate), C12KetoacylCoAMAT [VMAT] (lowers the rate), C10KetoacylCoAMAT [VMAT] (lowers the rate), C6KetoacylCoAMAT [VMAT] (lowers the rate), C4AcetoacylCoAMAT [VMAT] (lowers the rate), CoAMAT [VMAT] (raises the rate), C16AcylCoAMAT [VMAT] (lowers the rate), C14AcylCoAMAT [VMAT] (lowers the rate), C12AcylCoAMAT [VMAT] (lowers the rate), C10AcylCoAMAT [VMAT] (lowers the rate), C8AcylCoAMAT [VMAT] (lowers the rate), C4AcylCoAMAT [VMAT] (lowers the rate), C8KetoacylCoAMAT [VMAT], C6AcylCoAMAT [VMAT], AcetylCoAMAT [VMAT]
   rate = MCKATA(sfmckatC8, Vmckat, KmmckatC8KetoacylCoAMAT, KmmckatC16KetoacylCoAMAT, KmmckatC14KetoacylCoAMAT, KmmckatC12KetoacylCoAMAT, KmmckatC10KetoacylCoAMAT, KmmckatC6KetoacylCoAMAT, KmmckatC4AcetoacylCoAMAT, KmmckatCoAMAT, KmmckatC6AcylCoAMAT, KmmckatC16AcylCoAMAT, KmmckatC14AcylCoAMAT, KmmckatC12AcylCoAMAT, KmmckatC10AcylCoAMAT, KmmckatC8AcylCoAMAT, KmmckatC4AcylCoAMAT, KmmckatAcetylCoAMAT, Keqmckat, C8KetoacylCoAMAT, C16KetoacylCoAMAT, C14KetoacylCoAMAT, C12KetoacylCoAMAT, C10KetoacylCoAMAT, C6KetoacylCoAMAT, C4AcetoacylCoAMAT, CoAMAT, C6AcylCoAMAT, C16AcylCoAMAT, C14AcylCoAMAT, C12AcylCoAMAT, C10AcylCoAMAT, C8AcylCoAMAT, C4AcylCoAMAT, AcetylCoAMAT)
   with sfmckatC8 = 0.81
50. vmckatC6: C6KetoacylCoAMAT [VMAT] <=> C4AcylCoAMAT [VMAT] + AcetylCoAMAT [VMAT]
   modifiers: C16KetoacylCoAMAT [VMAT] (lowers the rate), C14KetoacylCoAMAT [VMAT] (lowers the rate), C12KetoacylCoAMAT [VMAT] (lowers the rate), C10KetoacylCoAMAT [VMAT] (lowers the rate), C8KetoacylCoAMAT [VMAT] (lowers the rate), C4AcetoacylCoAMAT [VMAT] (lowers the rate), CoAMAT [VMAT] (raises the rate), C16AcylCoAMAT [VMAT] (lowers the rate), C14AcylCoAMAT [VMAT] (lowers the rate), C12AcylCoAMAT [VMAT] (lowers the rate), C10AcylCoAMAT [VMAT] (lowers the rate), C8AcylCoAMAT [VMAT] (lowers the rate), C6AcylCoAMAT [VMAT] (lowers the rate), C6KetoacylCoAMAT [VMAT], C4AcylCoAMAT [VMAT], AcetylCoAMAT [VMAT]
   rate = MCKATA(sfmckatC6, Vmckat, KmmckatC6KetoacylCoAMAT, KmmckatC16KetoacylCoAMAT, KmmckatC14KetoacylCoAMAT, KmmckatC12KetoacylCoAMAT, KmmckatC10KetoacylCoAMAT, KmmckatC8KetoacylCoAMAT, KmmckatC4AcetoacylCoAMAT, KmmckatCoAMAT, KmmckatC4AcylCoAMAT, KmmckatC16AcylCoAMAT, KmmckatC14AcylCoAMAT, KmmckatC12AcylCoAMAT, KmmckatC10AcylCoAMAT, KmmckatC8AcylCoAMAT, KmmckatC6AcylCoAMAT, KmmckatAcetylCoAMAT, Keqmckat, C6KetoacylCoAMAT, C16KetoacylCoAMAT, C14KetoacylCoAMAT, C12KetoacylCoAMAT, C10KetoacylCoAMAT, C8KetoacylCoAMAT, C4AcetoacylCoAMAT, CoAMAT, C4AcylCoAMAT, C16AcylCoAMAT, C14AcylCoAMAT, C12AcylCoAMAT, C10AcylCoAMAT, C8AcylCoAMAT, C6AcylCoAMAT, AcetylCoAMAT)
   with sfmckatC6 = 1
51. vmckatC4: C4AcetoacylCoAMAT [VMAT] <=> 2 AcetylCoAMAT [VMAT]
   modifiers: C16KetoacylCoAMAT [VMAT] (lowers the rate), C14KetoacylCoAMAT [VMAT] (lowers the rate), C12KetoacylCoAMAT [VMAT] (lowers the rate), C10KetoacylCoAMAT [VMAT] (lowers the rate), C8KetoacylCoAMAT [VMAT] (lowers the rate), C6KetoacylCoAMAT [VMAT] (lowers the rate), CoAMAT [VMAT] (raises the rate), C4AcylCoAMAT [VMAT] (lowers the rate), C16AcylCoAMAT [VMAT] (lowers the rate), C14AcylCoAMAT [VMAT] (lowers the rate), C12AcylCoAMAT [VMAT] (lowers the rate), C10AcylCoAMAT [VMAT] (lowers the rate), C8AcylCoAMAT [VMAT] (lowers the rate), C6AcylCoAMAT [VMAT] (lowers the rate), C4AcetoacylCoAMAT [VMAT], AcetylCoAMAT [VMAT]
   rate = MCKATB(sfmckatC4, Vmckat, KmmckatC4AcetoacylCoAMAT, KmmckatC16KetoacylCoAMAT, KmmckatC14KetoacylCoAMAT, KmmckatC12KetoacylCoAMAT, KmmckatC10KetoacylCoAMAT, KmmckatC8KetoacylCoAMAT, KmmckatC6KetoacylCoAMAT, KmmckatCoAMAT, KmmckatC4AcylCoAMAT, KmmckatC16AcylCoAMAT, KmmckatC14AcylCoAMAT, KmmckatC12AcylCoAMAT, KmmckatC10AcylCoAMAT, KmmckatC8AcylCoAMAT, KmmckatC6AcylCoAMAT, KmmckatAcetylCoAMAT, Keqmckat, C4AcetoacylCoAMAT, C16KetoacylCoAMAT, C14KetoacylCoAMAT, C12KetoacylCoAMAT, C10KetoacylCoAMAT, C8KetoacylCoAMAT, C6KetoacylCoAMAT, CoAMAT, C4AcylCoAMAT, C16AcylCoAMAT, C14AcylCoAMAT, C12AcylCoAMAT, C10AcylCoAMAT, C8AcylCoAMAT, C6AcylCoAMAT, AcetylCoAMAT)
   with sfmckatC4 = 0.49
52. vmtpC16: C16EnoylCoAMAT [VMAT] <=> C14AcylCoAMAT [VMAT] + AcetylCoAMAT [VMAT] + NADHMAT [VMAT]
   modifiers: C14EnoylCoAMAT [VMAT] (lowers the rate), C12EnoylCoAMAT [VMAT] (lowers the rate), C10EnoylCoAMAT [VMAT] (lowers the rate), C8EnoylCoAMAT [VMAT] (lowers the rate), NADtMAT [VMAT] (raises the rate), CoAMAT [VMAT] (raises the rate), C16AcylCoAMAT [VMAT] (lowers the rate), C12AcylCoAMAT [VMAT] (lowers the rate), C10AcylCoAMAT [VMAT] (lowers the rate), C8AcylCoAMAT [VMAT] (lowers the rate), C6AcylCoAMAT [VMAT] (lowers the rate), C4AcetoacylCoAMAT [VMAT] (lowers the rate), C16EnoylCoAMAT [VMAT], C14AcylCoAMAT [VMAT], NADHMAT [VMAT], AcetylCoAMAT [VMAT]
   rate = MTP(sfmtpC16, Vmtp, KmmtpC16EnoylCoAMAT, KmmtpC14EnoylCoAMAT, KmmtpC12EnoylCoAMAT, KmmtpC10EnoylCoAMAT, KmmtpC8EnoylCoAMAT, KmmtpNADMAT, KmmtpCoAMAT, KmmtpC14AcylCoAMAT, KmmtpC16AcylCoAMAT, KmmtpC12AcylCoAMAT, KmmtpC10AcylCoAMAT, KmmtpC8AcylCoAMAT, KmmtpC6AcylCoAMAT, KmmtpNADHMAT, KmmtpAcetylCoAMAT, KicrotC4AcetoacylCoA, Keqmtp, C16EnoylCoAMAT, C14EnoylCoAMAT, C12EnoylCoAMAT, C10EnoylCoAMAT, C8EnoylCoAMAT, NADtMAT, CoAMAT, C14AcylCoAMAT, C16AcylCoAMAT, C12AcylCoAMAT, C10AcylCoAMAT, C8AcylCoAMAT, C6AcylCoAMAT, NADHMAT, AcetylCoAMAT, C4AcetoacylCoAMAT)
   with sfmtpC16 = 1
53. vmtpC14: C14EnoylCoAMAT [VMAT] <=> C12AcylCoAMAT [VMAT] + AcetylCoAMAT [VMAT] + NADHMAT [VMAT]
   modifiers: C16EnoylCoAMAT [VMAT] (lowers the rate), C12EnoylCoAMAT [VMAT] (lowers the rate), C10EnoylCoAMAT [VMAT] (lowers the rate), C8EnoylCoAMAT [VMAT] (lowers the rate), NADtMAT [VMAT] (raises the rate), CoAMAT [VMAT] (raises the rate), C16AcylCoAMAT [VMAT] (lowers the rate), C14AcylCoAMAT [VMAT] (lowers the rate), C10AcylCoAMAT [VMAT] (lowers the rate), C8AcylCoAMAT [VMAT] (lowers the rate), C6AcylCoAMAT [VMAT] (lowers the rate), C4AcetoacylCoAMAT [VMAT] (lowers the rate), C14EnoylCoAMAT [VMAT], C12AcylCoAMAT [VMAT], NADHMAT [VMAT], AcetylCoAMAT [VMAT]
   rate = MTP(sfmtpC14, Vmtp, KmmtpC14EnoylCoAMAT, KmmtpC16EnoylCoAMAT, KmmtpC12EnoylCoAMAT, KmmtpC10EnoylCoAMAT, KmmtpC8EnoylCoAMAT, KmmtpNADMAT, KmmtpCoAMAT, KmmtpC12AcylCoAMAT, KmmtpC16AcylCoAMAT, KmmtpC14AcylCoAMAT, KmmtpC10AcylCoAMAT, KmmtpC8AcylCoAMAT, KmmtpC6AcylCoAMAT, KmmtpNADHMAT, KmmtpAcetylCoAMAT, KicrotC4AcetoacylCoA, Keqmtp, C14EnoylCoAMAT, C16EnoylCoAMAT, C12EnoylCoAMAT, C10EnoylCoAMAT, C8EnoylCoAMAT, NADtMAT, CoAMAT, C12AcylCoAMAT, C16AcylCoAMAT, C14AcylCoAMAT, C10AcylCoAMAT, C8AcylCoAMAT, C6AcylCoAMAT, NADHMAT, AcetylCoAMAT, C4AcetoacylCoAMAT)
   with sfmtpC14 = 0.9
54. vmtpC12: C12EnoylCoAMAT [VMAT] <=> C10AcylCoAMAT [VMAT] + AcetylCoAMAT [VMAT] + NADHMAT [VMAT]
   modifiers: C16EnoylCoAMAT [VMAT] (lowers the rate), C14EnoylCoAMAT [VMAT] (lowers the rate), C10EnoylCoAMAT [VMAT] (lowers the rate), C8EnoylCoAMAT [VMAT] (lowers the rate), NADtMAT [VMAT] (raises the rate), CoAMAT [VMAT] (raises the rate), C16AcylCoAMAT [VMAT] (lowers the rate), C14AcylCoAMAT [VMAT] (lowers the rate), C12AcylCoAMAT [VMAT] (lowers the rate), C8AcylCoAMAT [VMAT] (lowers the rate), C6AcylCoAMAT [VMAT] (lowers the rate), C4AcetoacylCoAMAT [VMAT] (lowers the rate), C12EnoylCoAMAT [VMAT], C10AcylCoAMAT [VMAT], NADHMAT [VMAT], AcetylCoAMAT [VMAT]
   rate = MTP(sfmtpC12, Vmtp, KmmtpC12EnoylCoAMAT, KmmtpC16EnoylCoAMAT, KmmtpC14EnoylCoAMAT, KmmtpC10EnoylCoAMAT, KmmtpC8EnoylCoAMAT, KmmtpNADMAT, KmmtpCoAMAT, KmmtpC10AcylCoAMAT, KmmtpC16AcylCoAMAT, KmmtpC14AcylCoAMAT, KmmtpC12AcylCoAMAT, KmmtpC8AcylCoAMAT, KmmtpC6AcylCoAMAT, KmmtpNADHMAT, KmmtpAcetylCoAMAT, KicrotC4AcetoacylCoA, Keqmtp, C12EnoylCoAMAT, C16EnoylCoAMAT, C14EnoylCoAMAT, C10EnoylCoAMAT, C8EnoylCoAMAT, NADtMAT, CoAMAT, C10AcylCoAMAT, C16AcylCoAMAT, C14AcylCoAMAT, C12AcylCoAMAT, C8AcylCoAMAT, C6AcylCoAMAT, NADHMAT, AcetylCoAMAT, C4AcetoacylCoAMAT)
   with sfmtpC12 = 0.81
55. vmtpC10: C10EnoylCoAMAT [VMAT] <=> C8AcylCoAMAT [VMAT] + AcetylCoAMAT [VMAT] + NADHMAT [VMAT]
   modifiers: C16EnoylCoAMAT [VMAT] (lowers the rate), C14EnoylCoAMAT [VMAT] (lowers the rate), C12EnoylCoAMAT [VMAT] (lowers the rate), C8EnoylCoAMAT [VMAT] (lowers the rate), NADtMAT [VMAT] (raises the rate), CoAMAT [VMAT] (raises the rate), C16AcylCoAMAT [VMAT] (lowers the rate), C14AcylCoAMAT [VMAT] (lowers the rate), C12AcylCoAMAT [VMAT] (lowers the rate), C10AcylCoAMAT [VMAT] (lowers the rate), C6AcylCoAMAT [VMAT] (lowers the rate), C4AcetoacylCoAMAT [VMAT] (lowers the rate), C10EnoylCoAMAT [VMAT], C8AcylCoAMAT [VMAT], NADHMAT [VMAT], AcetylCoAMAT [VMAT]
   rate = MTP(sfmtpC10, Vmtp, KmmtpC10EnoylCoAMAT, KmmtpC16EnoylCoAMAT, KmmtpC14EnoylCoAMAT, KmmtpC12EnoylCoAMAT, KmmtpC8EnoylCoAMAT, KmmtpNADMAT, KmmtpCoAMAT, KmmtpC8AcylCoAMAT, KmmtpC16AcylCoAMAT, KmmtpC14AcylCoAMAT, KmmtpC12AcylCoAMAT, KmmtpC10AcylCoAMAT, KmmtpC6AcylCoAMAT, KmmtpNADHMAT, KmmtpAcetylCoAMAT, KicrotC4AcetoacylCoA, Keqmtp, C10EnoylCoAMAT, C16EnoylCoAMAT, C14EnoylCoAMAT, C12EnoylCoAMAT, C8EnoylCoAMAT, NADtMAT, CoAMAT, C8AcylCoAMAT, C16AcylCoAMAT, C14AcylCoAMAT, C12AcylCoAMAT, C10AcylCoAMAT, C6AcylCoAMAT, NADHMAT, AcetylCoAMAT, C4AcetoacylCoAMAT)
   with sfmtpC10 = 0.73
56. vmtpC8: C8EnoylCoAMAT [VMAT] <=> C6AcylCoAMAT [VMAT] + AcetylCoAMAT [VMAT] + NADHMAT [VMAT]
   modifiers: C16EnoylCoAMAT [VMAT] (lowers the rate), C14EnoylCoAMAT [VMAT] (lowers the rate), C12EnoylCoAMAT [VMAT] (lowers the rate), C10EnoylCoAMAT [VMAT] (lowers the rate), NADtMAT [VMAT] (raises the rate), CoAMAT [VMAT] (raises the rate), C16AcylCoAMAT [VMAT] (lowers the rate), C14AcylCoAMAT [VMAT] (lowers the rate), C12AcylCoAMAT [VMAT] (lowers the rate), C10AcylCoAMAT [VMAT] (lowers the rate), C8AcylCoAMAT [VMAT] (lowers the rate), C4AcetoacylCoAMAT [VMAT] (lowers the rate), C8EnoylCoAMAT [VMAT], C6AcylCoAMAT [VMAT], NADHMAT [VMAT], AcetylCoAMAT [VMAT]
   rate = MTP(sfmtpC8, Vmtp, KmmtpC8EnoylCoAMAT, KmmtpC16EnoylCoAMAT, KmmtpC14EnoylCoAMAT, KmmtpC12EnoylCoAMAT, KmmtpC10EnoylCoAMAT, KmmtpNADMAT, KmmtpCoAMAT, KmmtpC6AcylCoAMAT, KmmtpC16AcylCoAMAT, KmmtpC14AcylCoAMAT, KmmtpC12AcylCoAMAT, KmmtpC10AcylCoAMAT, KmmtpC8AcylCoAMAT, KmmtpNADHMAT, KmmtpAcetylCoAMAT, KicrotC4AcetoacylCoA, Keqmtp, C8EnoylCoAMAT, C16EnoylCoAMAT, C14EnoylCoAMAT, C12EnoylCoAMAT, C10EnoylCoAMAT, NADtMAT, CoAMAT, C6AcylCoAMAT, C16AcylCoAMAT, C14AcylCoAMAT, C12AcylCoAMAT, C10AcylCoAMAT, C8AcylCoAMAT, NADHMAT, AcetylCoAMAT, C4AcetoacylCoAMAT)
   with sfmtpC8 = 0.34
57. vacesink: AcetylCoAMAT [VMAT] => (nothing)
   modifiers: AcetylCoAMAT [VMAT]
   rate = RES(Ksacesink, AcetylCoAMAT, K1acesink)
   with K1acesink = 70 uM, Ksacesink = 6e+06 l per min per mgProtein
58. vfadhsink: FADHMAT [VMAT] => (nothing)
   modifiers: FADHMAT [VMAT]
   rate = RES(Ksfadhsink, FADHMAT, K1fadhsink)
   with K1fadhsink = 0.46 uM, Ksfadhsink = 6e+06 l per min per mgProtein
59. vnadhsink: NADHMAT [VMAT] => (nothing)
   modifiers: NADHMAT [VMAT]
   rate = RES(Ksnadhsink, NADHMAT, K1nadhsink)
   with K1nadhsink = 16 uM, Ksnadhsink = 6e+06 l per min per mgProtein

Rules and equations
- CoAMAT = CoAMATt - (C16AcylCoAMAT + C16EnoylCoAMAT + C16HydroxyacylCoAMAT + C16KetoacylCoAMAT + C14AcylCoAMAT + C14EnoylCoAMAT + C14HydroxyacylCoAMAT + C14KetoacylCoAMAT + C12AcylCoAMAT + C12EnoylCoAMAT + C12HydroxyacylCoAMAT + C12KetoacylCoAMAT + C10AcylCoAMAT + C10EnoylCoAMAT + C10HydroxyacylCoAMAT + C10KetoacylCoAMAT + C8AcylCoAMAT + C8EnoylCoAMAT + C8HydroxyacylCoAMAT + C8KetoacylCoAMAT + C6AcylCoAMAT + C6EnoylCoAMAT + C6HydroxyacylCoAMAT + C6KetoacylCoAMAT + C4AcylCoAMAT + C4EnoylCoAMAT + C4HydroxyacylCoAMAT + C4AcetoacylCoAMAT + AcetylCoAMAT)

Functions
- CPT1(sf, V, Kms1, Kms2, Kmp1, Kmp2, Ki1, Keq, S1, S2, P1, P2, I1, n) = sf * V * (S1 * S2 / (Kms1 * Kms2) - P1 * P2 / (Kms1 * Kms2 * Keq)) / ((1 + S1 / Kms1 + P1 / Kmp1 + (I1 / Ki1)^n) * (1 + S2 / Kms2 + P2 / Kmp2))
- CACT(Vf, Vr, Kms1, Kms2, Kmp1, Kmp2, Kis1, Kip2, Keq, S1, S2, P1, P2) = Vf * (S1 * S2 - P1 * P2 / Keq) / (S1 * S2 + Kms2 * S1 + Kms1 * S2 * (1 + P2 / Kip2) + Vf / (Vr * Keq) * (Kmp2 * P1 * (1 + S1 / Kis1) + P2 * (Kmp1 + P1)))
- CPT2(sf, V, Kms1, Kms2, Kms3, Kms4, Kms5, Kms6, Kms7, Kms8, Kmp1, Kmp2, Kmp3, Kmp4, Kmp5, Kmp6, Kmp7, Kmp8, Keq, S1, S2, S3, S4, S5, S6, S7, S8, P1, P2, P3, P4, P5, P6, P7, P8) = sf * V * (S1 * S8 / (Kms1 * Kms8) - P1 * P8 / (Kms1 * Kms8 * Keq)) / ((1 + S1 / Kms1 + P1 / Kmp1 + S2 / Kms2 + P2 / Kmp2 + S3 / Kms3 + P3 / Kmp3 + S4 / Kms4 + P4 / Kmp4 + S5 / Kms5 + P5 / Kmp5 + S6 / Kms6 + P6 / Kmp6 + S7 / Kms7 + P7 / Kmp7) * (1 + S8 / Kms8 + P8 / Kmp8))
- VLCAD(sf, V, Kms1, Kms2, Kms3, Kms4, Kmp1, Kmp2, Kmp3, Kmp4, Keq, S1, S2, S3, S4, P1, P2, P3, P4) = sf * V * (S1 * (S4 - P4) / (Kms1 * Kms4) - P1 * P4 / (Kms1 * Kms4 * Keq)) / ((1 + S1 / Kms1 + P1 / Kmp1 + S2 / Kms2 + P2 / Kmp2 + S3 / Kms3 + P3 / Kmp3) * (1 + (S4 - P4) / Kms4 + P4 / Kmp4))
- LCAD(sf, V, Kms1, Kms2, Kms3, Kms4, Kms5, Kms6, Kmp1, Kmp2, Kmp3, Kmp4, Kmp5, Kmp6, Keq, S1, S2, S3, S4, S5, S6, P1, P2, P3, P4, P5, P6) = sf * V * (S1 * (S6 - P6) / (Kms1 * Kms6) - P1 * P6 / (Kms1 * Kms6 * Keq)) / ((1 + S1 / Kms1 + P1 / Kmp1 + S2 / Kms2 + P2 / Kmp2 + S3 / Kms3 + P3 / Kmp3 + S4 / Kms4 + P4 / Kmp4 + S5 / Kms5 + P5 / Kmp5) * (1 + (S6 - P6) / Kms6 + P6 / Kmp6))
- MCAD(sf, V, Kms1, Kms2, Kms3, Kms4, Kms5, Kms6, Kmp1, Kmp2, Kmp3, Kmp4, Kmp5, Kmp6, Keq, S1, S2, S3, S4, S5, S6, P1, P2, P3, P4, P5, P6) = sf * V * (S1 * (S6 - P6) / (Kms1 * Kms6) - P1 * P6 / (Kms1 * Kms6 * Keq)) / ((1 + S1 / Kms1 + P1 / Kmp1 + S2 / Kms2 + P2 / Kmp2 + S3 / Kms3 + P3 / Kmp3 + S4 / Kms4 + P4 / Kmp4 + S5 / Kms5 + P5 / Kmp5) * (1 + (S6 - P6) / Kms6 + P6 / Kmp6))
- SCAD(sf, V, Kms1, Kms2, Kms3, Kmp1, Kmp2, Kmp3, Keq, S1, S2, S3, P1, P2, P3) = sf * V * (S1 * (S3 - P3) / (Kms1 * Kms3) - P1 * P3 / (Kms1 * Kms3 * Keq)) / ((1 + S1 / Kms1 + P1 / Kmp1 + S2 / Kms2 + P2 / Kmp2) * (1 + (S3 - P3) / Kms3 + P3 / Kmp3))
- CROT(sf, V, Kms1, Kms2, Kms3, Kms4, Kms5, Kms6, Kms7, Kmp1, Kmp2, Kmp3, Kmp4, Kmp5, Kmp6, Kmp7, Ki1, Keq, S1, S2, S3, S4, S5, S6, S7, P1, P2, P3, P4, P5, P6, P7, I1) = sf * V * (S1 / Kms1 - P1 / (Kms1 * Keq)) / (1 + S1 / Kms1 + P1 / Kmp1 + S2 / Kms2 + P2 / Kmp2 + S3 / Kms3 + P3 / Kmp3 + S4 / Kms4 + P4 / Kmp4 + S5 / Kms5 + P5 / Kmp5 + S6 / Kms6 + P6 / Kmp6 + S7 / Kms7 + P7 / Kmp7 + I1 / Ki1)
- MSCHAD(sf, V, Kms1, Kms2, Kms3, Kms4, Kms5, Kms6, Kms7, Kms8, Kmp1, Kmp2, Kmp3, Kmp4, Kmp5, Kmp6, Kmp7, Kmp8, Keq, S1, S2, S3, S4, S5, S6, S7, S8, P1, P2, P3, P4, P5, P6, P7, P8) = sf * V * (S1 * (S8 - P8) / (Kms1 * Kms8) - P1 * P8 / (Kms1 * Kms8 * Keq)) / ((1 + S1 / Kms1 + P1 / Kmp1 + S2 / Kms2 + P2 / Kmp2 + S3 / Kms3 + P3 / Kmp3 + S4 / Kms4 + P4 / Kmp4 + S5 / Kms5 + P5 / Kmp5 + S6 / Kms6 + P6 / Kmp6 + S7 / Kms7 + P7 / Kmp7) * (1 + (S8 - P8) / Kms8 + P8 / Kmp8))
- MCKATA(sf, V, Kms1, Kms2, Kms3, Kms4, Kms5, Kms6, Kms7, Kms8, Kmp1, Kmp2, Kmp3, Kmp4, Kmp5, Kmp6, Kmp7, Kmp8, Keq, S1, S2, S3, S4, S5, S6, S7, S8, P1, P2, P3, P4, P5, P6, P7, P8) = sf * V * (S1 * S8 / (Kms1 * Kms8) - P1 * P8 / (Kms1 * Kms8 * Keq)) / ((1 + S1 / Kms1 + P1 / Kmp1 + S2 / Kms2 + P2 / Kmp2 + S3 / Kms3 + P3 / Kmp3 + S4 / Kms4 + P4 / Kmp4 + S5 / Kms5 + P5 / Kmp5 + S6 / Kms6 + P6 / Kmp6 + S7 / Kms7 + P7 / Kmp7 + P8 / Kmp8) * (1 + S8 / Kms8 + P8 / Kmp8))
- MCKATB(sf, V, Kms1, Kms2, Kms3, Kms4, Kms5, Kms6, Kms7, Kms8, Kmp1, Kmp2, Kmp3, Kmp4, Kmp5, Kmp6, Kmp7, Kmp8, Keq, S1, S2, S3, S4, S5, S6, S7, S8, P1, P2, P3, P4, P5, P6, P7, P8) = sf * V * (S1 * S8 / (Kms1 * Kms8) - P8 * P8 / (Kms1 * Kms8 * Keq)) / ((1 + S1 / Kms1 + P1 / Kmp1 + S2 / Kms2 + P2 / Kmp2 + S3 / Kms3 + P3 / Kmp3 + S4 / Kms4 + P4 / Kmp4 + S5 / Kms5 + P5 / Kmp5 + S6 / Kms6 + P6 / Kmp6 + S7 / Kms7 + P7 / Kmp7 + P8 / Kmp8) * (1 + S8 / Kms8 + P8 / Kmp8))
- MTP(sf, V, Kms1, Kms2, Kms3, Kms4, Kms5, Kms7, Kms8, Kmp1, Kmp2, Kmp3, Kmp4, Kmp5, Kmp6, Kmp7, Kmp8, Ki1, Keq, S1, S2, S3, S4, S5, S7, S8, P1, P2, P3, P4, P5, P6, P7, P8, I1) = sf * V * (S1 * (S7 - P7) * S8 / (Kms1 * Kms7 * Kms8) - P1 * P7 * P8 / (Kms1 * Kms7 * Kms8 * Keq)) / ((1 + S1 / Kms1 + P1 / Kmp1 + S2 / Kms2 + P2 / Kmp2 + S3 / Kms3 + P3 / Kmp3 + S4 / Kms4 + P4 / Kmp4 + S5 / Kms5 + P5 / Kmp5 + P6 / Kmp6 + I1 / Ki1) * (1 + (S7 - P7) / Kms7 + P7 / Kmp7) * (1 + S8 / Kms8 + P8 / Kmp8))
- RES(Ks, S, K1) = Ks * (S - K1)

Parameters
Vfcact = 0.42 uM per min per mgProtein; Vrcact = 0.42 uM per min per mgProtein; KmcactCarMAT = 130 uM; KmcactCarCYT = 130 uM; KicactCarCYT = 200 uM; Keqcact = 1; Vcpt2 = 0.391 uM per min per mgProtein; Kmcpt2C16AcylCarMAT = 51 uM; Kmcpt2C14AcylCarMAT = 51 uM; Kmcpt2C12AcylCarMAT = 51 uM; Kmcpt2C10AcylCarMAT = 51 uM; Kmcpt2C8AcylCarMAT = 51 uM
Kmcpt2C6AcylCarMAT = 51 uM; Kmcpt2C4AcylCarMAT = 51 uM; Kmcpt2CoAMAT = 30 uM; Kmcpt2C16AcylCoAMAT = 38 uM; Kmcpt2C14AcylCoAMAT = 38 uM; Kmcpt2C12AcylCoAMAT = 38 uM; Kmcpt2C10AcylCoAMAT = 38 uM; Kmcpt2C8AcylCoAMAT = 38 uM; Kmcpt2C6AcylCoAMAT = 1000 uM; Kmcpt2C4AcylCoAMAT = 1e+06 uM; Kmcpt2CarMAT = 350 uM; Keqcpt2 = 2.22
Vvlcad = 0.008 uM per min per mgProtein; KmvlcadC16AcylCoAMAT = 6.5 uM; KmvlcadC14AcylCoAMAT = 4 uM; KmvlcadC12AcylCoAMAT = 2.7 uM; KmvlcadFAD = 0.12 uM; KmvlcadC16EnoylCoAMAT = 1.08 uM; KmvlcadC14EnoylCoAMAT = 1.08 uM; KmvlcadC12EnoylCoAMAT = 1.08 uM; KmvlcadFADH = 24.2 uM; Keqvlcad = 6; Vlcad = 0.01 uM per min per mgProtein; KmlcadC16AcylCoAMAT = 2.5 uM
KmlcadC14AcylCoAMAT = 7.4 uM; KmlcadC12AcylCoAMAT = 9 uM; KmlcadC10AcylCoAMAT = 24.3 uM; KmlcadC8AcylCoAMAT = 123 uM; KmlcadFAD = 0.12 uM; KmlcadC16EnoylCoAMAT = 1.08 uM; KmlcadC14EnoylCoAMAT = 1.08 uM; KmlcadC12EnoylCoAMAT = 1.08 uM; KmlcadC10EnoylCoAMAT = 1.08 uM; KmlcadC8EnoylCoAMAT = 1.08 uM; KmlcadFADH = 24.2 uM; Keqlcad = 6
Vmcad = 0.081 uM per min per mgProtein; KmmcadC12AcylCoAMAT = 5.7 uM; KmmcadC10AcylCoAMAT = 5.4 uM; KmmcadC8AcylCoAMAT = 4 uM; KmmcadC6AcylCoAMAT = 9.4 uM; KmmcadC4AcylCoAMAT = 135 uM; KmmcadFAD = 0.12 uM; KmmcadC12EnoylCoAMAT = 1.08 uM; KmmcadC10EnoylCoAMAT = 1.08 uM; KmmcadC8EnoylCoAMAT = 1.08 uM; KmmcadC6EnoylCoAMAT = 1.08 uM; KmmcadC4EnoylCoAMAT = 1.08 uM
KmmcadFADH = 24.2 uM; Keqmcad = 6; Vscad = 0.081 uM per min per mgProtein; KmscadC6AcylCoAMAT = 285 uM; KmscadC4AcylCoAMAT = 10.7 uM; KmscadFAD = 0.12 uM; KmscadC6EnoylCoAMAT = 1.08 uM; KmscadC4EnoylCoAMAT = 1.08 uM; KmscadFADH = 24.2 uM; Keqscad = 6; Vcrot = 3.6 uM per min per mgProtein; KmcrotC16EnoylCoAMAT = 150 uM
KmcrotC14EnoylCoAMAT = 100 uM; KmcrotC12EnoylCoAMAT = 25 uM; KmcrotC10EnoylCoAMAT = 25 uM; KmcrotC8EnoylCoAMAT = 25 uM; KmcrotC6EnoylCoAMAT = 25 uM; KmcrotC4EnoylCoAMAT = 40 uM; KmcrotC16HydroxyacylCoAMAT = 45 uM; KmcrotC14HydroxyacylCoAMAT = 45 uM; KmcrotC12HydroxyacylCoAMAT = 45 uM; KmcrotC10HydroxyacylCoAMAT = 45 uM; KmcrotC8HydroxyacylCoAMAT = 45 uM; KmcrotC6HydroxyacylCoAMAT = 45 uM
KmcrotC4HydroxyacylCoAMAT = 45 uM; KicrotC4AcetoacylCoA = 1.6 uM; Keqcrot = 3.13; Vmschad = 1 uM per min per mgProtein; KmmschadC16HydroxyacylCoAMAT = 1.5 uM; KmmschadC14HydroxyacylCoAMAT = 1.8 uM; KmmschadC12HydroxyacylCoAMAT = 3.7 uM; KmmschadC10HydroxyacylCoAMAT = 8.8 uM; KmmschadC8HydroxyacylCoAMAT = 16.3 uM; KmmschadC6HydroxyacylCoAMAT = 28.6 uM; KmmschadC4HydroxyacylCoAMAT = 69.9 uM; KmmschadNADMAT = 58.5 uM
KmmschadC16KetoacylCoAMAT = 1.4 uM; KmmschadC14KetoacylCoAMAT = 1.4 uM; KmmschadC12KetoacylCoAMAT = 1.6 uM; KmmschadC10KetoacylCoAMAT = 2.3 uM; KmmschadC8KetoacylCoAMAT = 4.1 uM; KmmschadC6KetoacylCoAMAT = 5.8 uM; KmmschadC4AcetoacylCoAMAT = 16.9 uM; KmmschadNADHMAT = 5.4 uM; Keqmschad = 0.000217; Vmckat = 0.377 uM per min per mgProtein; KmmckatC16KetoacylCoAMAT = 1.1 uM; KmmckatC14KetoacylCoAMAT = 1.2 uM
KmmckatC12KetoacylCoAMAT = 1.3 uM; KmmckatC10KetoacylCoAMAT = 2.1 uM; KmmckatC8KetoacylCoAMAT = 3.2 uM; KmmckatC6KetoacylCoAMAT = 6.7 uM; KmmckatC4AcetoacylCoAMAT = 12.4 uM; KmmckatCoAMAT = 26.6 uM; KmmckatC14AcylCoAMAT = 13.83 uM; KmmckatC16AcylCoAMAT = 13.83 uM; KmmckatC12AcylCoAMAT = 13.83 uM; KmmckatC10AcylCoAMAT = 13.83 uM; KmmckatC8AcylCoAMAT = 13.83 uM; KmmckatC6AcylCoAMAT = 13.83 uM
KmmckatC4AcylCoAMAT = 13.83 uM; KmmckatAcetylCoAMAT = 30 uM; Keqmckat = 1051; Vmtp = 2.84 uM per min per mgProtein; KmmtpC16EnoylCoAMAT = 25 uM; KmmtpC14EnoylCoAMAT = 25 uM; KmmtpC12EnoylCoAMAT = 25 uM; KmmtpC10EnoylCoAMAT = 25 uM; KmmtpC8EnoylCoAMAT = 25 uM; KmmtpNADMAT = 60 uM; KmmtpCoAMAT = 30 uM; KmmtpC14AcylCoAMAT = 13.83 uM
KmmtpC16AcylCoAMAT = 13.83 uM; KmmtpC12AcylCoAMAT = 13.83 uM; KmmtpC10AcylCoAMAT = 13.83 uM; KmmtpC8AcylCoAMAT = 13.83 uM; KmmtpC6AcylCoAMAT = 13.83 uM; KmmtpNADHMAT = 50 uM; KmmtpAcetylCoAMAT = 30 uM; Keqmtp = 0.71